MNXR182716: TrnRxn_cpd30665

Reaction: Crystal Violet [side 1] = Crystal Violet [side 2]
Mass and charge balanced. Transport between compartments.

The same reaction in each source database:
- ModelSEED rxn39108 (TrnRxn_cpd30665): Crystal Violet [inside] = Crystal Violet [outside]
